RHEA:55356: 11-cis-retinol = 13-cis-retinol

Participants:
- 11-cis-retinol: CHEBI:16302; formula C20H30O, charge 0; SMILES CC1=C(/C=C/C(C)=C/C=C\C(C)=C\CO)C(C)(C)CCC1
- 13-cis-retinol: CHEBI:45479; formula C20H30O, charge 0; SMILES CC1=C(/C=C/C(C)=C/C=C/C(C)=C\CO)C(C)(C)CCC1
Reaction SMILES (left to right): CC1=C(/C=C/C(C)=C/C=C\C(C)=C\CO)C(C)(C)CCC1>>CC1=C(/C=C/C(C)=C/C=C/C(C)=C\CO)C(C)(C)CCC1
Status: approved, chemically balanced.

Enzymes curated in Swiss-Prot (8 proteins, 8 organisms):
- Gallus gallus (Chicken): DEGS1, Sphingolipid delta(4)-desaturase DES1 (Q5F3C1; physiological direction left-to-right; experimental; PMID:23143414)
- Alexandromys fortis (Reed vole) (Microtus fortis): DEGS1, Sphingolipid delta(4)-desaturase DES1 (Q6UQ04; physiological direction left-to-right; by similarity)
- Bos taurus (Bovine): DEGS1, Sphingolipid delta(4)-desaturase DES1 (Q3ZBY7; physiological direction left-to-right; by similarity)
- Homo sapiens (Human): DEGS1, Sphingolipid delta(4)-desaturase DES1 (O15121; physiological direction left-to-right; by similarity)
- Mus musculus (Mouse): Degs1, Sphingolipid delta(4)-desaturase DES1 (O09005; physiological direction left-to-right; by similarity)
- Pongo abelii (Sumatran orangutan) (Pongo pygmaeus abelii): DEGS1, Sphingolipid delta(4)-desaturase DES1 (Q5RE51; physiological direction left-to-right; by similarity)
- Rattus norvegicus (Rat): Degs1, Sphingolipid delta(4)-desaturase DES1 (Q5XIF5; physiological direction left-to-right; by similarity)
- Xenopus tropicalis (Western clawed frog) (Silurana tropicalis): degs1, Sphingolipid delta(4)-desaturase DES1 (Q68FB8; physiological direction left-to-right; by similarity)

Literature: PMID:23143414
